FA degradation pathway of B
Impact of Fatty-Acid Labeling of Bacillus subtilis Membranes on the Cellular Lipidome and Proteome. Jonathan D. Nickels, et al. Front Microbiol. 2020;11:914. PMC7243436, F4

FA degradation pathway of B. subtilis illustrating the observed changes in protein expression in response to both cerulenin addition and rescue of cellular growth with exogenous FA supplementation (n16:0 and a15:0). The ΔyusL deletion has removed FadN in both cases, yet there appears to be an increase in the amount of enzymes preceding the deletion when the cells have been subjected to the FA labeling strategy. For locus tag, UniProt Description, log2 change in expression, and p-values for each differentially expressed protein (see ).
